Variant: AGL deficiency
KEGG variant 178v1, Homo sapiens
Type: Loss of function
Gene: AGL  amylo-alpha-1,6-glucosidase and 4-alpha-glucanotransferase

Variations:
* mutations; OmimVar: 610860

Networks:
* Glycogen metabolism (nt06017)

Diseases:
* Glycogen storage disease type III (H01941)

References:
* Aoyama Y et al. Molecular features of 23 patients with glycogen storage disease type III in Turkey: a novel mutation p.R1147G associated with isolated glucosidase deficiency, along with 9 AGL mutations. J Hum Genet 54:681-6 (2009) doi:10.1038/jhg.2009.100
